Reaction: beta-D-mannosyl decaprenyl phosphate (MNXM1369514) + 1,6-alpha-D-Mannosyloligosaccharide (MNXM735372) = Decaprenol phosphate (MNXM1371454) + 1,6-alpha-D-Mannosyl-1,6-alpha-D-mannosyloligosaccharide (MNXM735373)
Not balanced or not checked.
Compounds:
- beta-D-mannosyl decaprenyl phosphate (MNXM1369514; chebi:16402), C56H93O9P, charge 0, SMILES CC(C)=CCC/C(C)=C/CC/C(C)=C\CC/C(C)=C\CC/C(C)=C\CC/C(C)=C\CC/C(C)=C\CC/C(C)=C\CC/C(C)=C\CC/C(C)=C\COP(=O)(O)O[C@@H]1O[C@H](CO)[C@@H](O)[C@H](O)[C@@H]1O
- 1,6-alpha-D-Mannosyloligosaccharide (MNXM735372; keggC:C04276), C24H41O21*, charge 0, SMILES [*]O[C@H]1O[C@H](CO)[C@@H](O[C@H]2O[C@H](CO)[C@@H](O[C@H]3O[C@H](CO[C@H]4O[C@H](CO)[C@@H](O)[C@H](O)[C@H]4O)[C@@H](O)[C@H](O)[C@H]3O)[C@H](O)[C@H]2O)[C@H](O)[C@H]1O
- Decaprenol phosphate (MNXM1371454; keggC:C02970), C50H83O4P, charge 0, SMILES CC(C)=CCC/C(C)=C/CC/C(C)=C\CC/C(C)=C\CC/C(C)=C\CC/C(C)=C\CC/C(C)=C\CC/C(C)=C\CC/C(C)=C\CC/C(C)=C\COP(=O)(O)O
- 1,6-alpha-D-Mannosyl-1,6-alpha-D-mannosyloligosaccharide (MNXM735373; keggC:C04772), C30H51O26*, charge 0, SMILES [*]O[C@H]1O[C@H](CO)[C@@H](O[C@H]2O[C@H](CO)[C@@H](O[C@H]3O[C@H](CO[C@H]4O[C@H](CO[C@H]5O[C@H](CO)[C@@H](O)[C@H](O)[C@@H]5O)[C@@H](O)[C@H](O)[C@@H]4O)[C@@H](O)[C@H](O)[C@@H]3O)[C@H](O)[C@H]2O)[C@H](O)[C@H]1O

The same reaction in each source database:
- KEGG: beta-D-Mannosylphosphodecaprenol + 1,6-alpha-D-Mannosyloligosaccharide <=> Decaprenol phosphate + 1,6-alpha-D-Mannosyl-1,6-alpha-D-mannosyloligosaccharide

Names: beta-mannosylphosphodecaprenol--mannooligosaccharide 6-mannosyltransferase
EC numbers: 2.4.1.199 (beta-mannosylphosphodecaprenol--mannooligosaccharide 6-mannosyltransferase)
Source identifiers: KEGG R06046
MetaNetX MNXR110003
